Complex: Blzf1-Gorasp2 complex
Organism: Rattus norvegicus
Source: CORUM 5.0

Subunits:
1. Blzf1
2. Gorasp2